Candidate Homo sapiens genes, from OCR of the figure and alias matching: STAT1, STAT3, JAK1, JAK3, GSK3B, BCL2, BAD, BAX, MTOR

Caption: Transduction of IL-7 signaling pathway. IL-7 induces the activation of IL-7R downstream signaling pathway kinases, including JAK1 (linked to IL-7Rα) and JAK3 (linked to common γC), STAT1, STAT3, STAT5, PI3K, AKT, and MAPK. IL-7 signal transduction promotes cell proliferation and survival and inhibits apoptosis by regulating gene expression levels in the nucleus, including a decrease in pro-apoptotic factors (such as Bad and Bax) and cell cycle inhibitors (p21CIP1 and p27KIP1) and an increase in anti-apoptotic factors (such as Bcl-XL, Bcl-2, and McL-1) and glucose metabolism regulators (Glut1, HXKⅡ).
Paper: The Role of IL-7 and IL-7R in Cancer Pathophysiology and Immunotherapy. Chunli Wang, et al. Int J Mol Sci. 2022 Sep;23(18):10412. PMC9499417, F1
Pathway figure: IL-7 and IL-7R in Cancer Pathophysiology and Immunotherapy
